Regulon: ydaO-yuaA regulon
Species: Clostridium bolteae ATCC BAA-613
Database: RegPrecise 3
Biological process: Cell wall metabolism; Osmotic stress response
Regulator family: RF00379
Regulog: ydaO-yuaA - Clostridiaceae
Regulator type: RNA regulatory element
Size: 1 genes in 1 operons
Method: comparative genomics reconstruction; positions are relative to the first gene's start codon

Regulated operons:
Operon COG0591
  Element: TCACCAAGTCGCTTA... at -327 (score 79.8)
  COG0591 (CLOBOL_01252): Na+/proline symporter
